EC 3.1.1.n2: protein-S-isoprenylcysteine alpha-carbonyl methylesterase

Other names: isoprenylcysteine methylesterase; prenylcysteine methylesterase
Class: Hydrolases (EC 3.-.-.-) > Acting on ester bonds (EC 3.1.-.-) > Carboxylic ester hydrolases (EC 3.1.1.-)
Reaction catalysed:
- [protein]-C-terminal S-[(2E,6E)-farnesyl]-L-cysteine methyl ester + H2O = [protein]-C-terminal S-[(2E,6E)-farnesyl]-L-cysteine + methanol + H(+)
Rhea reactions: [protein]-C-terminal S-[(2E,6E)-farnesyl]-L-cysteine methyl ester + H2O = [protein]-C-terminal S-[(2E,6E)-farnesyl]-L-cysteine + methanol + H(+) (RHEA:48520)

Swiss-Prot proteins (6 in 2 organisms):
- Arabidopsis thaliana (Mouse-ear cress): ICME (Q94AS5), ICMEL1 (Q8VYP9), ICMEL2 (Q1PET6)
- Oryza sativa subsp. japonica (Rice): IMCE (Q6L5F5), IMCEL1 (Q5Z9I2), IMCEL2 (Q5VNW5)
